Reaction: H2O + CDP-L-glutamine <-> L-Glutamate + Cytidine diphosphoramidate (SABIO-RK)

Campylobacter jejuni: Hydrolases (EC 3), Cj1417c (Q0P8J7).
  H2O + CDP-L-glutamine => Cytidine diphosphoramidate + L-Glutamate; recombinant; pH 8, 25 °C; concentration(CDP-L-glutamine) 1e-05 to 0.0001 M, Km(CDP-L-glutamine) 2.8e-05 ± 3e-06 M, kcat 0.58 ± 0.02 s^-1, kcat/Km(CDP-L-glutamine) 2.1e+04 ± 2400 M^-1 s^-1, concentration(unknown compound) 1e-07 M